Organism: Homo sapiens
Source: UniProt tissue, tissue

Members (7):
- ENDOU, FTMT, KRTCAP2, MC3R, MC4R, PERP, RPA4

Category: Placental